Fatty acid oxidation in Homo sapiens (part 3 of 8)
Subsystem of Swainston2016 - Reconstruction of human metabolic network (Recon 2.2) (BioModels MODEL1603150001), a genome-scale metabolic model of Homo sapiens. It holds 809 reactions and 87 genes.

225. RE3403 (RE3403M), EC 1.3.1.34
   proton + NADPH(4-) + 8(S)-hydroxy-hexadeca-2E,4E,6E,10Z-tetraenoate <-> NADP(3-) + 8(S)-hydroxy-hexadeca-2E,6E,10Z-trienoate  (mitochondrion)
   Genes: DECR1
   Evidence: PMID 11356170

226. RE3398 (RE3398M), EC 4.2.1.17
   water + 8(S)-hydroxy-hexadeca-2E,6E,10Z-trienoate <-> 3(S),8(S)-dihydroxy-6E,10Z-hexadecadienoate  (mitochondrion)
   Genes: ECHS1 or EHHADH or HADHA or HADHB
   Evidence: PMID 11356170

227. RE3399 (RE3399M), EC 1.1.1.35
   NAD(1-) + 3(S),8(S)-dihydroxy-6E,10Z-hexadecadienoate <-> proton + NADH(2-) + 3-oxo-8(S)-hydroxy-hexadeca-6E,10Z-dienoate  (mitochondrion)
   Genes: EHHADH or HADH or HSD17B10 or HSD17B4
   Evidence: PMID 11356170

228. EC:1.1.1.35 (r1477), EC 2.3.1.86
   NAD(1-) + (S)-3-hydroxyoleyleoyl-CoA <-> NADH(2-) + 3-oxooleoyl-CoA + proton  (mitochondrion)
   Genes: (EHHADH and HADH and HSD17B4) or (EHHADH and HSD17B10 and HSD17B4)

229. RE2908 (RE2908M), EC 1.1.1.35
   NAD(1-) + (S)-3-hydroxypalmitoleoyl-CoA <-> proton + NADH(2-) + 3-oxopalmitoleoyl-CoA  (mitochondrion)
   Genes: HADH or HSD17B10 or (HADHA and HADHB)
   Evidence: PMID 11427448, 7923814, 8319713, 9920399

230. RE2910 (RE2910M), EC 1.1.1.35
   NAD(1-) + 3(S)-3-hydroxydodecen-(5Z)-oyl-CoA <-> proton + NADH(2-) + 3-oxolaur-cis-5-enoyl-CoA  (mitochondrion)
   Genes: HADH or HSD17B10 or (HADHA and HADHB)
   Evidence: PMID 11427448

231. RE3005 (RE3005M), EC 1.1.1.35
   NAD(1-) + (3S)-3-hydroxy-cis-8-tetradecenoyl-CoA <-> proton + NADH(2-) + 3-oxo-cis-8-tetradecenoyl-CoA  (mitochondrion)
   Genes: EHHADH or HADH or HSD17B10 or HSD17B4
   Evidence: PMID 10407780, 7775433

232. RE3177 (RE3177M), EC 1.1.1.35
   NAD(1-) + 3(S)-hydroxy-4(R),8-dimethyl-nonanoyl-CoA <-> proton + NADH(2-) + 3-oxo-4(R),8-dimethyl-nonanoyl-CoA  (mitochondrion)
   Genes: EHHADH or HADH or HSD17B10 or HADHA or HADHB or HSD17B4
   Evidence: PMID 10407780, 9469587, 9819701

233. RE3178 (RE3178M), EC 1.1.1.35
   NAD(1-) + 3(S)-hydroxy-2(S),6-dimethyl-heptanoyl-CoA <-> proton + NADH(2-) + 3-oxo-(2S)-methylisocapryloyl-CoA  (mitochondrion)
   Genes: EHHADH or HADH or HSD17B10 or HADHA or HADHB or HSD17B4
   Evidence: PMID 10407780, 9469587, 9819701

234. RE3190 (RE3190M), EC 2.3.1.16
   coenzyme A(4-) + 3-oxo-(2S)-methylisocapryloyl-CoA <-> propionyl-CoA(4-) + 4-methyl-pentanoyl-CoA  (mitochondrion)
   Genes: HADHA or HADHB or ACAA2
   Evidence: PMID 10407780, 9469587, 9819701

235. RE3186 (RE3186M), EC 1.3.99.3
   FAD + 4-methyl-pentanoyl-CoA <-> FADH2(2-) + 4-methyl-trans-2-pentenoyl-CoA  (mitochondrion)
   Genes: ACADL or ACADM or ACADSB
   Evidence: PMID 10407780, 9469587, 9819701

236. RE3194 (RE3194M), EC 4.2.1.17
   water + 4-methyl-trans-2-pentenoyl-CoA <-> 3(S)-hydroxy-4-methyl-pentanoyl-CoA  (mitochondrion)
   Genes: ECHS1 or EHHADH or HADHA or HADHB
   Evidence: PMID 10407780, 9469587, 9819701

237. RE3179 (RE3179M), EC 1.1.1.35
   NAD(1-) + 3(S)-hydroxy-4-methyl-pentanoyl-CoA <-> proton + NADH(2-) + 3-oxo-4-methyl-pentanoyl-CoA  (mitochondrion)
   Genes: EHHADH or HADH or HSD17B10 or HADHA or HADHB or HSD17B4
   Evidence: PMID 10407780, 9469587, 9819701

238. RE3250 (RE3250M), EC 1.1.1.35
   NAD(1-) + 24(R),25(R)-varanoyl-CoA <-> proton + NADH(2-) + 3alpha,7alpha,12alpha-trihydroxy-24-oxo-5beta-cholestan-26-oyl-CoA(4-)  (mitochondrion)
   Genes: EHHADH or HADH or HSD17B10 or HSD17B4
   Evidence: PMID 10709654

239. electron transfer flavoprotein (ETF)
   FADH2(2-) + Oxidized flavoprotein -> FAD + Reduced flavoprotein  (mitochondrion)
   Genes: ETFA and ETFB
   Evidence: PMID 3170610, 7601336
   Note: TV (5/4/05) Voet p.571

240. Electron transfer flavoprotein-ubiquinone oxidoreductase (ETFQO), EC 1.5.5.1
   coenzyme Q10 + Reduced flavoprotein -> ubiquinol-10 + Oxidized flavoprotein  (mitochondrion)
   Genes: ETFDH
   Evidence: PMID 10444348, 12049629
   Note: TV Ruzicka F, JBC, 1977

241. long-chain-acyl-CoA dehydrogenase EC:1.3.99.13 (r1472), EC 2.3.1.86
   FAD + oleoyl-CoA(4-) + 4 proton <-> FADH2(2-) + (9Z,11E)-octadecadienoyl-CoA  (mitochondrion)
   Genes: ACADL

242. EC:4.2.1.17 (r1474), EC 2.3.1.86
   water + (9Z,11E)-octadecadienoyl-CoA <-> (S)-3-hydroxyoleyleoyl-CoA  (mitochondrion)
   Genes: ECHS1 and EHHADH and HADHA

243. RE1516 (RE1516M), EC 1.3.99.13
   FAD + linoleoyl-CoA <-> FADH2(2-) + trans,cis,cis-2,9,12-octadecatrienoyl-CoA  (mitochondrion)
   Genes: ACADL
   Evidence: PMID 10407780, 11356167, 8973539

244. RE1523 (RE1523M), EC 4.2.1.17
   water + trans,cis,cis-2,9,12-octadecatrienoyl-CoA <-> (3S)-3-hydroxylinoleoyl-CoA  (mitochondrion)
   Genes: ECHS1 or EHHADH or HADHA or HADHB
   Evidence: PMID 10407780, 7923814, 9568246, 9920399

245. RE0512 (RE0512M), EC 1.1.1.35
   NAD(1-) + (3S)-3-hydroxylinoleoyl-CoA -> proton + NADH(2-) + 3-oxolinoleoyl-CoA  (mitochondrion)
   Genes: EHHADH or HADH or HSD17B10 or HADHA or HADHB or HSD17B4
   Evidence: PMID 7846063

246. RE2913 (RE2913M), EC 1.3.99.3
   FAD + palmitoleoyl-CoA(4-) <-> FADH2(2-) + trans,cis-hexadeca-2,9-dienoyl-CoA  (mitochondrion)
   Genes: ACADM or ACADL or ACADVL or ACAD9
   Evidence: PMID 1047780, 11135616, 8973539

247. RE2919 (RE2919M), EC 4.2.1.17
   water + trans,cis-hexadeca-2,9-dienoyl-CoA <-> (S)-3-hydroxypalmitoleoyl-CoA  (mitochondrion)
   Genes: ECHS1 or EHHADH or HADHA or HADHB
   Evidence: PMID 10407780, 7923814, 9568246, 9920399

248. RE3184 (RE3184M), EC 1.3.99.3
   FAD + 4(R),8-dimethyl-nonanoyl-CoA <-> FADH2(2-) + 4(R),8-dimethyl-trans-2-nonenoyl-CoA  (mitochondrion)
   Genes: ACADL or ACADM or ACADSB
   Evidence: PMID 10407780, 9469587, 9819701

249. RE3192 (RE3192M), EC 4.2.1.17
   water + 4(R),8-dimethyl-trans-2-nonenoyl-CoA <-> 3(S)-hydroxy-4(R),8-dimethyl-nonanoyl-CoA  (mitochondrion)
   Genes: ECHS1 or EHHADH or HADHA or HADHB
   Evidence: PMID 10407780, 9469587, 9819701

250. RE3185 (RE3185M), EC 1.3.99.3
   FAD + 2(S),6-dimethyl-heptanoyl-CoA <-> FADH2(2-) + 2,6-dimethyl-trans-2-heptenoyl-CoA  (mitochondrion)
   Genes: ACADL or ACADM or ACADSB
   Evidence: PMID 10407780, 9469587, 9819701

251. RE3193 (RE3193M), EC 4.2.1.17
   water + 2,6-dimethyl-trans-2-heptenoyl-CoA <-> 3(S)-hydroxy-2(S),6-dimethyl-heptanoyl-CoA  (mitochondrion)
   Genes: ECHS1 or EHHADH or HADHA or HADHB
   Evidence: PMID 10407780, 9469587, 9819701

252. RE3001 (RE3001M), EC 1.3.1.34
   proton + NADPH(4-) + trans-2-cis,cis-4,8-tetradecatrienoyl-CoA <-> NADP(3-) + trans-3-cis-8-tetradecadienoyl-CoA  (mitochondrion)
   Genes: DECR1
   Evidence: PMID 10407780, 7775433

253. RE3003 (RE3003M), EC 5.3.3.8
   trans-2-cis-8-tetradecadienoyl-CoA <-> trans-3-cis-8-tetradecadienoyl-CoA  (mitochondrion)
   Genes: ECI2 or ECI1 or EHHADH
   Evidence: PMID 10407780, 7775433

254. fatty acid beta oxidation trans(C10:1-->C10:2)m (FAOXTC101TC102m)
   FAD + trans4decenoylcoa -> FADH2(2-) + cis2trans4decadienoylcoa  (mitochondrion)
   Genes: ACADM
   Evidence: PMID 15337167
   Note: first cycle of mitochondrial beta oxidation.

255. fatty acid beta oxidation trans(C10:2-->C10:1)m (FAOXTC102C101m)
   proton + NADPH(4-) + cis2trans4decadienoylcoa -> NADP(3-) + trans-dec-3-enoyl-CoA(4-)  (mitochondrion)
   Genes: DECR1
   Evidence: PMID 7818482
   Note: 2,4-dienoyl coA reductase

256. isomerization(C10:1)m (FAOXC101m)
   trans-dec-3-enoyl-CoA(4-) -> trans-dec-2-enoyl-CoA(4-)  (mitochondrion)
   Genes: ECI1
   Note: delta3-cis->delta 2-trans isomerase

257. (S)-Hydroxydecanoyl-CoA hydro-lyase Fatty acid elongation in mitochondria / Fatty acid metabolism EC:4.2.1.17 (r0728)
   (S)-3-hydroxydecanoyl-CoA(4-) <-> water + trans-dec-2-enoyl-CoA(4-)  (mitochondrion)
   Genes: ECHS1 and EHHADH and HADHA
   Evidence: PMID 8012501, 8188243

258. trans-Dec-2-enoyl-CoA reductase Fatty acid elongation in mitochondria EC:1.3.1.38 (r0735)
   proton + NADPH(4-) + trans-dec-2-enoyl-CoA(4-) -> NADP(3-) + decanoyl-CoA(4-)  (mitochondrion)
   Genes: MECR
   Evidence: PMID 12654921

259. EC:1.3.3.6 (r1451)
   coenzyme Q10 + decanoyl-CoA(4-) -> ubiquinol-10 + trans-dec-2-enoyl-CoA(4-)  (mitochondrion)
   Genes: ACOX1 or ACOX3
   Evidence: PMID 17603022, 1774065, 3597357, 6240978, 7876265

260. fatty acid beta oxidation(C10:1-->C8)m (FAOXC101C8m)
   water + coenzyme A(4-) + NAD(1-) + trans-dec-2-enoyl-CoA(4-) -> proton + NADH(2-) + acetyl-CoA(4-) + octanoyl-CoA(4-)  (mitochondrion)
   Genes: ECHS1 and HADH and ACAA2
   Evidence: PMID 20195903, 20490924

261. EC:1.3.3.6 (r1448)
   coenzyme Q10 + octanoyl-CoA(4-) + 4 proton -> ubiquinol-10 + trans-oct-2-enoyl-CoA  (mitochondrion)
   Genes: ACOX1 or ACOX3
   Evidence: PMID 17603022, 1774065, 3597357, 6240978, 7876265

262. trans-Oct-2-enoyl-CoA reductase Fatty acid elongation in mitochondria EC:1.3.1.38 (r0633)
   NADPH(4-) + trans-oct-2-enoyl-CoA -> NADP(3-) + octanoyl-CoA(4-) + 3 proton  (mitochondrion)
   Genes: MECR
   Evidence: PMID 12654921

263. (S)-Hydroxyoctanoyl-CoA hydro-lyase Fatty acid elongation in mitochondria / Fatty acid metabolism EC:4.2.1.17 (r0731)
   water + trans-oct-2-enoyl-CoA -> (S)-3-hydroxyoctanoyl-CoA  (mitochondrion)
   Genes: ECHS1 and EHHADH and HADHA
   Evidence: PMID 8012501, 8188243

264. (S)-Hydroxyoctanoyl-CoA:NAD+ oxidoreductase Fatty acid elongation in mitochondria / Fatty acid metabolism EC:1.1.1.211 (r0730)
   NAD(1-) + (S)-3-hydroxyoctanoyl-CoA -> proton + NADH(2-) + 3-oxooctanoyl-CoA  (mitochondrion)
   Genes: HADH or (HADHA and HADHB)
   Evidence: PMID 10231530, 10329704, 1550553, 1651711, 7150615, 8188243, 8687463, 9553139

265. Hexanoyl-CoA:acetyl-CoA C-acyltransferase Fatty acid elongation in mitochondria / Fatty acid metabolism EC:2.3.1.16 (r0732)
   coenzyme A(4-) + 3-oxooctanoyl-CoA -> acetyl-CoA(4-) + hexanoyl-CoA(4-) + 4 proton  (mitochondrion)
   Genes: (HADHB and ACAA1) or (HADHB and ACAA2)
   Evidence: PMID 1121274, 1679347, 3194209, 6378901, 8241273

266. EC:1.3.3.6 (r1450)
   coenzyme Q10 + hexanoyl-CoA(4-) + 4 proton -> ubiquinol-10 + trans-hex-2-enoyl-CoA  (mitochondrion)
   Genes: ACOX1 or ACOX3
   Evidence: PMID 17603022, 1774065, 3597357, 6240978, 7876265

267. (S)-Hydroxyhexanoyl-CoA hydro-lyase Fatty acid elongation in mitochondria / Fatty acid metabolism EC:4.2.1.17 (r0734)
   water + trans-hex-2-enoyl-CoA -> (S)-3-hydroxyhexanoyl-CoA  (mitochondrion)
   Genes: ECHS1 and EHHADH and HADHA
   Evidence: PMID 8012501, 8188243

268. (S)-Hydroxyhexanoyl-CoA:NAD+ oxidoreductase Fatty acid elongation in mitochondria / Fatty acid metabolism EC:1.1.1.211 EC:1.1.1.35 (r0733)
   NAD(1-) + (S)-3-hydroxyhexanoyl-CoA -> proton + NADH(2-) + 3-oxohexanoyl-CoA  (mitochondrion)
   Genes: HADH or (HADHA and HADHB)
   Evidence: PMID 10231530, 10329704, 1550553, 1651711, 7150615, 8188243, 8687463, 9553139

269. Acetyl-CoA:acetyl-CoA C-acetyltransferase Fatty acid elongation in mitochondria / Fatty acid metabolism EC:2.3.1.16 (r0287)
   coenzyme A(4-) + 3-oxohexanoyl-CoA -> acetyl-CoA(4-) + butyryl-CoA(4-) + 4 proton  (mitochondrion)
   Genes: ACAA2 or (HADHA and HADHB)
   Evidence: PMID 10806397, 1121274, 1679347, 1735445, 1979337, 2048733, 3194209, 6378901, 8241273

270. trans-Hex-2-enoyl-CoA reductase Fatty acid elongation in mitochondria EC:1.3.1.38 (r0791)
   NADPH(4-) + trans-hex-2-enoyl-CoA -> NADP(3-) + hexanoyl-CoA(4-) + 3 proton  (mitochondrion)
   Genes: PECR or MECR
   Evidence: PMID 12654921

271. hexanoyl(n-C6:0)-CoA transport (HEXCOAACBP)
   hexanoyl-CoA(4-) [mitochondrion] -> hexanoyl-CoA(4-) [cytoplasm]
   Genes: DBI
   Evidence: PMID 11859412, 16908521, 20511713, 8001684
   Note: acyl coA binding protein is localized in cytosol, nucelus, golgi, E.R., mitochondrial inter memebrane space. In mitochondria its released when the integrity of the organelle is compromised. It has wide role in lipid metabolism, also acts as a coA transporter between different cellular compartments. can transport accumulated acyl coAs from cutosol into mitochondria for beta oxidation or into cytosol for either transport into other compartemnts or for elliciting signalling cascades.

272. fatty acid beta oxidation(C6:1-->C4:0)m (FAOXC61C4m)
   water + coenzyme A(4-) + NAD(1-) + trans-hex-2-enoyl-CoA -> 5 proton + NADH(2-) + acetyl-CoA(4-) + butyryl-CoA(4-)  (mitochondrion)
   Genes: ECHS1 and HADH and ACAA2
   Evidence: PMID 20195903, 20490924

273. fatty acid beta oxidation(C10-->OHC10)m (FAOXC10C10OHm)
   water + FAD + decanoyl-CoA(4-) -> FADH2(2-) + (S)-3-hydroxydecanoyl-CoA(4-)  (mitochondrion)
   Evidence: PMID 1730577, 1912723, 7318031

274. transport of (S)-3-Hydroxydecanoyl-CoA from mitochondria into the cytosol (HDCACBP)
   (S)-3-hydroxydecanoyl-CoA(4-) [mitochondrion] <-> (S)-3-hydroxydecanoyl-CoA(4-) [cytoplasm]
   Genes: DBI
   Evidence: PMID 11859412, 16908521, 20511713, 8001684
   Note: acyl coA binding protein is localized in cytosol, nucelus, golgi, E.R., mitochondrial inter memebrane space. In mitochondria its released when the integrity of the organelle is compromised. It has wide role in lipid metabolism, also acts as a coA transporter between different cellular compartments. can transport accumulated acyl coAs from cutosol into mitochondria for beta oxidation or into cytosol for either transport into other compartemnts or for elliciting signalling cascades.

275. RE3626 (RE3626M), EC 1.3.3.6
   dioxygen + cis-dec-4-enoyl-CoA -> hydrogen peroxide + (2-trans,4-cis)-deca-2,4-dienoyl-CoA  (mitochondrion)
   Evidence: PMID 11356164, 7775433

276. reduction(C10:2-->C10:1)m (FAOXC102C101m)
   NADPH(4-) + (2-trans,4-cis)-deca-2,4-dienoyl-CoA -> NADP(3-) + trans-dec-3-enoyl-CoA(4-) + 3 proton  (mitochondrion)
   Genes: DECR1
   Evidence: PMID 7818482
   Note: 2,4-dienoyl coA reductase catalyzes this reaction in mitochondria.

277. fatty acid beta oxidation(C10:1-->C10:2)m (FAOXC101C102m)
   FAD + cis-dec-4-enoyl-CoA -> FADH2(2-) + (2-trans,4-cis)-deca-2,4-dienoyl-CoA  (mitochondrion)
   Genes: ACOX1 or ACADM
   Evidence: PMID 15337167
   Note: acyl coA dehydrogenase enzyme catalyzes this reaction in mitochondria.first step of beta oxidation

278. RE2999 (RE2999M), EC 5.3.3.8
   trans-2-cis,cis-5,8-tetradecatrienoyl-CoA <-> (3E,5Z,8Z)-tetradecatrienoyl-CoA  (mitochondrion)
   Genes: ECI2 or ECI1 or EHHADH
   Evidence: PMID 10407780, 7775433

279. RE3000 (RE3000M)
   (3E,5Z,8Z)-tetradecatrienoyl-CoA <-> trans-2-cis,cis-4,8-tetradecatrienoyl-CoA  (mitochondrion)
   Genes: ECH1
   Evidence: PMID 10407780, 7775433

280. RE2998 (RE2998M), EC 1.3.3.6
   dioxygen + cis,cis-myristo-5,8-dienoyl-CoA -> hydrogen peroxide + trans-2-cis,cis-5,8-tetradecatrienoyl-CoA  (mitochondrion)
   Genes: ACOX1
   Evidence: PMID 10407780, 7775433

281. RE2992 (RE2992M), EC 5.3.3.8
   3Z,7Z,10Z-hexadecatrienoyl-CoA <-> trans,cis,cis-2,7,10-hexadecatrienoyl-CoA  (mitochondrion)
   Genes: ECI2 or ECI1 or EHHADH
   Evidence: PMID 10407780, 7775433

282. Beta oxidation of fatty acid (FAOXC2051843m), EC 4.2.1.74
   water + coenzyme A(4-) + NAD(1-) + (5Z,8Z,11Z,14Z,17Z)-icosapentaenoyl-CoA(4-) -> proton + NADH(2-) + acetyl-CoA(4-) + (6Z,9Z,12Z,15Z)-octadecatetraenoyl-CoA(4-)  (mitochondrion)
   Genes: ACADM or ACADS
   Note: _1 round beta ox, 1 degree loss of sat -> no fad oxidation peroxisomal (very long chain FA) c20:5,n-3 -> c18:4, n-3 - final '3' in abbreviation indicates omega3 FA 4 step FAO lumped for 2 rounds also includes EC 1.1.1.35, 1.1.1.211, 1.3.3.6, 4.2.1.17, 4.2.1.74 NJ

283. fatty acid beta oxidation(C18:4-->C16:4)m (FAOXC184C164m)
   water + coenzyme A(4-) + NAD(1-) + FAD + (6Z,9Z,12Z,15Z)-octadecatetraenoyl-CoA(4-) -> proton + NADH(2-) + acetyl-CoA(4-) + FADH2(2-) + 4,7,10,13-hexadecatetraenoylcoa  (mitochondrion)
   Genes: HADHA and HADHB and ACADVL
   Evidence: PMID 20195903, 20490924

284. fatty acid beta oxidation(C16:4-->C16:5)m (FAOXC164C165m)
   FAD + 4,7,10,13-hexadecatetraenoylcoa -> FADH2(2-) + 2,4,7,10,13-hexadecapentenoylcoa  (mitochondrion)
   Genes: ACADVL
   Note: acyl coA dehydrogenase

285. fatty acid beta oxidation (C16:5-->C16:4)m (FAOXC165C164m)
   proton + NADPH(4-) + 2,4,7,10,13-hexadecapentenoylcoa -> NADP(3-) + 3,7,10,13-hexadecatetraenoylcoa  (mitochondrion)
   Genes: DECR1
   Evidence: PMID 7818482
   Note: 2,4-dienoyl coA reductase

286. isomerization(C16:4)m (FAOXC164m)
   3,7,10,13-hexadecatetraenoylcoa -> 2,7,10,13-hexadecatetraenoylcoa  (mitochondrion)
   Genes: ECI1
   Note: cis-delta3->trans-delta2 isomerase

287. fatty acid beta oxidation(C16:4-->C14:3)m (FAOXC164C143m)
   water + coenzyme A(4-) + NAD(1-) + 2,7,10,13-hexadecatetraenoylcoa -> proton + NADH(2-) + acetyl-CoA(4-) + 5,8,11-tetradecatrienoylcoa  (mitochondrion)
   Genes: HADHA and HADHB
   Evidence: PMID 20195903, 20490924
   Note: beta oxidation

288. fatty acid beta oxidation(C14:3-->C12:3)m (FAOXC143C123m)
   water + coenzyme A(4-) + NAD(1-) + FAD + 5,8,11-tetradecatrienoylcoa -> proton + NADH(2-) + acetyl-CoA(4-) + FADH2(2-) + 3,6,9-dodecatrienoylcoa  (mitochondrion)
   Genes: HADHA and HADHB and ACADVL
   Evidence: PMID 20195903, 20490924

289. isomerization(C12:3)m (FAOXC123m)
   3,6,9-dodecatrienoylcoa -> 2,6,9-dodecatrienoylcoa  (mitochondrion)
   Genes: ECI1
   Note: cis-delta3->trans-delta2 isomerase

290. fatty acid beta oxidation(C12:3-->C10:2)m (FAOXC123C102m)
   water + coenzyme A(4-) + NAD(1-) + 2,6,9-dodecatrienoylcoa -> proton + NADH(2-) + acetyl-CoA(4-) + 4,7-decadienoylcoa  (mitochondrion)
   Genes: ECHS1 and HADH and ACAA2
   Evidence: PMID 20195903, 20490924

291. fatty acid beta oxidation(C10:2-->C10:3)m (FAOXC102C103m)
   FAD + 4,7-decadienoylcoa -> FADH2(2-) + 2,4,7-decatrienoylcoa  (mitochondrion)
   Genes: ACADM
   Evidence: PMID 15337167

292. fatty acid beta oxidation(C10:3-->C10:2)m (FAOXC103C102m)
   proton + NADPH(4-) + 2,4,7-decatrienoylcoa -> NADP(3-) + 3,7-decadienoylcoa  (mitochondrion)
   Genes: DECR1
   Evidence: PMID 7818482
   Note: 2,4-dienoyl coA reductase

293. isomerization(C10:2)m (FAOXC102m)
   3,7-decadienoylcoa -> 2,7-decadienoylcoa  (mitochondrion)
   Genes: ECI1
   Note: cis-delta3->trans-delta2 isomerase

294. fatty acid beta oxidation(C10:2-->C8:1)m (FAOXC102C81m)
   water + coenzyme A(4-) + NAD(1-) + 2,7-decadienoylcoa -> proton + NADH(2-) + acetyl-CoA(4-) + 5-octenoylcoa  (mitochondrion)
   Genes: ECHS1 and HADH and ACAA2
   Evidence: PMID 20195903, 20490924

295. fatty acid beta oxidation(C8:1-->C6:1)m (FAOXC81C61m)
   water + coenzyme A(4-) + NAD(1-) + FAD + 5-octenoylcoa -> proton + NADH(2-) + acetyl-CoA(4-) + FADH2(2-) + 3-hexenoylcoa  (mitochondrion)
   Genes: ECHS1 and HADH and ACAA2 and ACADM
   Evidence: PMID 20195903, 20490924

296. isomerization(C6:1)m (FAOXC61m)
   3-hexenoylcoa + 4 proton -> trans-hex-2-enoyl-CoA  (mitochondrion)
   Genes: ECI1
   Note: cis-delta3->trans-delta2 isomerase

297. fatty acid beta oxidation(C20:5-->C18:5)m (FAOXC205C185m)
   water + coenzyme A(4-) + NAD(1-) + FAD + (5Z,8Z,11Z,14Z,17Z)-icosapentaenoyl-CoA(4-) -> proton + NADH(2-) + acetyl-CoA(4-) + FADH2(2-) + 3,6,9,12,15-octadecapentenoylcoa  (mitochondrion)
   Genes: HADHA and HADHB and ACADVL
   Evidence: PMID 20195903, 20490924
   Note: one cycle of beta oxidation

298. isomerization(C18:5)m (FAOXC185m)
   3,6,9,12,15-octadecapentenoylcoa -> 2,6,9,12,15-octadecapentenoylcoa  (mitochondrion)
   Genes: ECI1
   Note: cis-delta3->trans-delta2 isomerase

299. fatty acid beta oxidation(C18:5-->C16:4)m (FAOXC185C164m)
   water + coenzyme A(4-) + NAD(1-) + 2,6,9,12,15-octadecapentenoylcoa -> proton + NADH(2-) + acetyl-CoA(4-) + 4,7,10,13-hexadecatetraenoylcoa  (mitochondrion)
   Genes: HADHA and HADHB and ACADVL
   Evidence: PMID 20195903, 20490924

300. fatty acid beta oxidation(C22:6-->C22:7)m (FAOXC226C227m)
   FAD + docosahexaenoyl-CoA(4-) -> FADH2(2-) + 2,4,7,10,13,16,19-docosaheptenoylcoa  (mitochondrion)
   Genes: ACADVL
   Note: acyl coA dehydrogenase

301. fatty acid beta oxidation(C22:7-->C22:6)m (FAOXC227C226m)
   proton + NADPH(4-) + 2,4,7,10,13,16,19-docosaheptenoylcoa -> NADP(3-) + 3,7,10,13,16,19-docosahexenoylcoa  (mitochondrion)
   Genes: DECR1
   Evidence: PMID 7818482
   Note: 2,4-dienoyl coA reductase

302. isomerization(C22:6)m (FAOXC226m)
   3,7,10,13,16,19-docosahexenoylcoa -> 2,7,10,13,16,19-docosahexenoylcoa  (mitochondrion)
   Genes: ECI1
   Note: cis-delta3->trans-delta2 isomerase

303. fatty acid beta oxidation(C22:6-->C20:5)m (FAOXC226C205m)
   water + coenzyme A(4-) + NAD(1-) + 2,7,10,13,16,19-docosahexenoylcoa -> proton + NADH(2-) + acetyl-CoA(4-) + (5Z,8Z,11Z,14Z,17Z)-icosapentaenoyl-CoA(4-)  (mitochondrion)
   Genes: HADHA and HADHB and ACADVL
   Evidence: PMID 20195903, 20490924
   Note: one cycle of beta oxidation

304. carnitine/acylcarnitine translocase (TTDCRNt)
   O-tetradecanoyl-L-carnitine [cytoplasm] + (R)-carnitine [mitochondrion] -> O-tetradecanoyl-L-carnitine [mitochondrion] + (R)-carnitine [cytoplasm]
   Genes: SLC25A20

305. carnitine O-palmitoyltransferase (CLPNDCPT1), EC 2.3.1.21
   (R)-carnitine + (7Z,10Z,13Z,16Z,19Z)-docosapentaenoyl-CoA(4-) -> coenzyme A(4-) + clupanodonyl carnitine  (cytoplasm)
   Genes: CPT1C or CPT1A or CPT1B

306. transport into the mitochondria (carnitine) (CLPNDCRNt)
   clupanodonyl carnitine [cytoplasm] -> clupanodonyl carnitine [mitochondrion]
   Genes: SLC25A20

307. carnitine transferase (CLPNDCPT2)
   coenzyme A(4-) + clupanodonyl carnitine -> (R)-carnitine + (7Z,10Z,13Z,16Z,19Z)-docosapentaenoyl-CoA(4-)  (mitochondrion)
   Genes: CPT2

308. Active transport (r1400)
   propionyl-CoA(4-) [cytoplasm] + (R)-carnitine [mitochondrion] -> propionyl-CoA(4-) [mitochondrion] + (R)-carnitine [cytoplasm]
   Evidence: PMID 12133002, 4475632, 5810070

309. carnitine O-palmitoyltransferase (DCSPTN1CPT1), EC 2.3.1.21
   (R)-carnitine + docosa-4,7,10,13,16-pentaenoyl coenzyme A -> coenzyme A(4-) + docosa-4,7,10,13,16-pentaenoyl carnitine  (cytoplasm)
   Genes: CPT1C or CPT1A or CPT1B

310. transport into the mitochondria (carnitine) (DCSPTN1CRNt)
   docosa-4,7,10,13,16-pentaenoyl carnitine [cytoplasm] -> docosa-4,7,10,13,16-pentaenoyl carnitine [mitochondrion]
   Genes: SLC25A20

311. carnitine transferase (DCSPTN1CPT2)
   coenzyme A(4-) + docosa-4,7,10,13,16-pentaenoyl carnitine -> (R)-carnitine + docosa-4,7,10,13,16-pentaenoyl coenzyme A  (mitochondrion)
   Genes: CPT2

312. Beta oxidation of fatty acid (FAOXC2251836m), EC 4.2.1.74
   2 water + 2 coenzyme A(4-) + 2 NAD(1-) + docosa-4,7,10,13,16-pentaenoyl coenzyme A -> 2 proton + 2 NADH(2-) + 2 acetyl-CoA(4-) + gamma-linolenoyl-CoA(4-)  (mitochondrion)
   Genes: ACADM or ACADS
   Note: _2 rounds of beta-ox, plus a loss of 2 degrees of desatuartion, so no fad is oxidized peroxisomal (very long chain FA) c22:5,n-6 -> c18:3, n-6 - final '6' in abbreviation indicates omega6 FA 4 step FAO lumped for 2 rounds also includes EC 1.1.1.35, 1.1.1.211, 1.3.3.6, 4.2.1.17, 4.2.1.74 NJ

313. Beta oxidation of fatty acid (FAOXC183806m), EC 4.2.1.74
   2 dioxygen + 5 water + 5 coenzyme A(4-) + 5 NAD(1-) + gamma-linolenoyl-CoA(4-) -> 5 proton + 5 NADH(2-) + 5 acetyl-CoA(4-) + 2 hydrogen peroxide + octanoyl-CoA(4-)  (mitochondrion)
   Genes: ACADM or ACADS
   Note: _5 rounds of beta ox, 3 degrees loss of saturation -> only 2 fad oxidized to fadh2 - in peroxisome, no fad, 1ste set of beta-ox is by acyl-coa oxidase (passes electrons directly to o2 -> h2o2) peroxisomal (very long chain FA) c18:3,n-6 -> c8:0, 4 step FAO lumped for 2 rounds also includes EC 1.1.1.35, 1.1.1.211, 1.3.3.6, 4.2.1.17, 4.2.1.74 NJ

314. fatty acid beta oxidation(C18:3-->C16:3)gm (FAOXC183C163Gm)
   water + coenzyme A(4-) + NAD(1-) + FAD + gamma-linolenoyl-CoA(4-) -> proton + NADH(2-) + acetyl-CoA(4-) + FADH2(2-) + 4,7,10-hexadecatrienoylcoa  (mitochondrion)
   Genes: HADHA and HADHB and ACADVL
   Evidence: PMID 20195903, 20490924

315. fatty acid beta oxidation(C16:3-->C16:4)gm (FAOXC163C164Gm)
   FAD + 4,7,10-hexadecatrienoylcoa -> FADH2(2-) + 2,4,7,10-hexadecatetraenoylcoa  (mitochondrion)
   Genes: ACADVL

316. fatty acid beta oxidation(C16:4-->C16:3)gm (FAOXC164GC163m)
   proton + NADPH(4-) + 2,4,7,10-hexadecatetraenoylcoa -> NADP(3-) + 3,7,10-hexadecatrienoylcoa  (mitochondrion)
   Genes: DECR1
   Evidence: PMID 7818482

317. isomerization(C16:3)gm (FAOXC163Gm)
   3,7,10-hexadecatrienoylcoa -> 2,7,10-hexadecatrienoylcoa  (mitochondrion)
   Genes: ECI1

318. fatty acid beta oxidation(C16:3-->C14:2)gm (FAOXC163GC142m)
   water + coenzyme A(4-) + NAD(1-) + 2,7,10-hexadecatrienoylcoa -> proton + NADH(2-) + acetyl-CoA(4-) + (3E,5Z)-tetradecadienoyl-CoA(4-)  (mitochondrion)
   Genes: HADHA and HADHB
   Evidence: PMID 20195903, 20490924

319. fatty acid beta oxidation(C14:2-->C14:2OH)m (FAOXC142C142OHm)
   water + FAD + (3E,5Z)-tetradecadienoyl-CoA(4-) -> FADH2(2-) + 3-hydroxy trans5,8tetradecadienoyl coa  (mitochondrion)
   Genes: HADHA and ACADVL
   Evidence: PMID 21281499

320. transport of 3-hydroxytetradeca dienoyl coa from mitochondria into cytosol (C142ACBP)
   3-hydroxy trans5,8tetradecadienoyl coa [mitochondrion] <-> 3-hydroxy trans5,8tetradecadienoyl coa [cytoplasm]
   Genes: DBI
   Evidence: PMID 11859412, 16908521, 20511713, 8001684
   Note: acyl coA binding protein is localized in cytosol, nucelus, golgi, E.R., mitochondrial inter memebrane space. In mitochondria its released when the integrity of the organelle is compromised. It has wide role in lipid metabolism, also acts as a coA transporter between different cellular compartments. can transport accumulated acyl coAs from cutosol into mitochondria for beta oxidation or into cytosol for either transport into other compartemnts or for elliciting signalling cascades.

321. fatty acid beta oxidation trans(C14:2-->C12:2)m (FAOXTC142TC122m)
   water + coenzyme A(4-) + NAD(1-) + FAD + (3E,5Z)-tetradecadienoyl-CoA(4-) -> proton + NADH(2-) + acetyl-CoA(4-) + FADH2(2-) + (3Z,6Z)-dodecadienoyl-CoA(4-)  (mitochondrion)
   Genes: HADHA and HADHB and ACADVL
   Evidence: PMID 20195903, 20490924
   Note: mitochondrial beta oxidation

322. isomerization(C12:2)m (FAOXC122m)
   (3Z,6Z)-dodecadienoyl-CoA(4-) + 4 proton -> 2,6-dodecadienoylcoa  (mitochondrion)
   Genes: ECI1
   Note: delta3-cis/trans-->delta2-trans-enoyl coA isomerase enzyme catalyzes this reaction in mitochondria.

323. fatty acid beta oxidation(C12:2-->C10:1)m (FAOXC122C101m)
   water + coenzyme A(4-) + NAD(1-) + 2,6-dodecadienoylcoa -> proton + NADH(2-) + acetyl-CoA(4-) + cis-dec-4-enoyl-CoA  (mitochondrion)
   Genes: ECHS1 and HADH and ACAA2
   Evidence: PMID 20195903, 20490924
   Note: one cycle of beta oxidation occurs in mitochondria

324. isomerization trans(C12:2)m (FAOXTC122m)
   (3Z,6Z)-dodecadienoyl-CoA(4-) + 4 proton -> (2-trans,6-cis)-dodeca-2,6-dienoyl-CoA  (mitochondrion)
   Genes: ECI1
   Note: cis-delta3->trans-delta2 isomerase